Pathway figure: Diagram summarizes the roles and mechanisms of calycosin in inflammatory diseases
Paper: Emerging Role of Calycosin in Inflammatory Diseases: Molecular Mechanisms and Potential Therapeutic Applications. Tongzhan Liu, et al. Biomolecules. 2025 Dec;15(12). PMC12730483, F1

Caption: The diagram summarizes the roles and mechanisms of calycosin in inflammatory diseases. Calycosin exhibits multiple pharmacological effects, including anti-inflammatory (by inhibiting the NF-κB pathway and NLRP3 inflammasome), antioxidant (by increasing antioxidant enzyme levels and eliminating ROS), anti-cancer (by inducing apoptosis and inhibiting EMT and cell growth), hepatoprotective (by activating FXR) and immunomodulatory (by balancing Treg and Th cell function). Akt—serine/threonine kinase; EMT—epithelial–mesenchymal transition; FXR—farnesoid X receptor; GSH—glutathione; HO-1—heme oxygenase-1; IL—interleukin; MAPK—mitogen-activated protein kinase; miR—microRNA; NF-κB—nuclear factor kappa-B; NLRP3—NOD-like receptor 3; NQO1—NAD(P)H dehydrogenase quinone 1; PI3K—phosphatidylinositol three kinase; ROS—reactive oxygen species; SOD—superoxide dismutase; TGF—transforming growth factor; Th—T helper; TLR—toll-like receptor; TNF-α—tumor necrosis factor α; and Treg—Regulatory T. Green downward arrows indicate reduction
